Organism: Homo sapiens
Source: CORUM
Cell line: 293T cells
Purification: coimmunoprecipitation; x-ray crystallography
Reference: PMID 16154084

Subunits (2):
- CREBBP (CREB binding lysine acetyltransferase): CREB-binding protein
- IRF3 (interferon regulatory factor 3): Interferon regulatory factor 3

Complex: CBP-IRF3 complex
The crystal structure of IRF-3 in complex with CBP reveals that CBP interacts with a hydrophobic surface on IRF-3, which in latent IRF-3 is covered by its autoinhibitory elements.
Synonyms: CREBBP-IRF3 complex
Functions: regulation of DNA-templated transcription
